Musashi signaling pathways associated with mammary progenitor cell expansion
Musashi1: A Stem Cell Marker No Longer in Search of a Function. Robert I. Glazer, et al. Cell Cycle. ;7(17):2635-2639. PMC3676649, F2

Musashi signaling pathways associated with mammary progenitor cell expansion. Notch is processed proteolytically to an extracellular domain (NEC) and an intracellular domain (NIC). The Notch ligands Delta1 (DL1) and Jagged1 (Jag1) associate with NEC, and induce cleavage and release of membrane-bound NIC. NIC translocates to the nucleus, where it serves as a coactivator of CSL to activate transcription of Hes/Hey, Notch, DL1/Jag2 and cyclin D1. Musashi inhibits the translation of Numb and p21Cip1 by binding to a motif in the 3-UTR. Inhibition of Numb prevents NIC degradation and nuclear translocation, whereas inhibition of p21Cip1 prevents inhibition of CDK’s to promote G1/S transition. Preliminary studies indicate that Musashi increases secretion of the growth factor proliferin, which is known to mediate ERK activation through the Gi-coupled IGFII receptor and inhibit GSK3β activity. Msi1 also blocks expression of the Wnt pathway inhibitor, DKK3, to increase β-catenin/TCF activity by an unknown mechanism.

Possible Homo sapiens genes, matched automatically to the figure's text: DKK3, GSK3B, JAG2, CTNNB1, HEY, NOTCH1, CCND1, NUMB, MYC, MSI1, LRP6, LRP5
